Reaction: S-adenosyl-L-homocysteine + N-terminal N-methyl-L-prolyl-L-prolyl-L-lysine residue = S-adenosyl-L-methionine + N-terminal L-prolyl-L-prolyl-L-lysine residue
Not balanced or not checked.
Compounds:
- S-adenosyl-L-homocysteine (MNXM1102167; chebi:57856), C14H20N6O5S, charge 0, SMILES NC1=NC=NC2=C1N=CN2[C@@H]1O[C@H](CSCC[C@H]([NH3+])C(=O)[O-])[C@@H](O)[C@H]1O
- N-terminal N-methyl-L-prolyl-L-prolyl-L-lysine residue (MNXM97453; chebi:138060), C17H31N4O3*, charge 2, SMILES [*]C(=O)[C@H](CCCC[NH3+])NC(=O)[C@@H]1CCCN1C(=O)[C@@H]1CCC[NH+]1C
- S-adenosyl-L-methionine (MNXM1363767; chebi:59789), C15H23N6O5S, charge 1, SMILES C[S+](CC[C@H]([NH3+])C(=O)[O-])C[C@H]1O[C@@H](N2C=NC3=C2N=CN=C3N)[C@H](O)[C@@H]1O
- N-terminal L-prolyl-L-prolyl-L-lysine residue (MNXM97454; chebi:138059), C16H29N4O3*, charge 2, SMILES [*]C(=O)[C@H](CCCC[NH3+])NC(=O)[C@@H]1CCCN1C(=O)[C@@H]1CCC[NH2+]1

The same reaction in each source database:
- MetaCyc: S-adenosyl-L-methionine + an N-terminal-PPK-[protein] => S-adenosyl-L-homocysteine + an N terminal N-methyl-PPK-[protein] + H+
- ModelSEED: S-Adenosyl-L-methionine + N-terminal-PPK = S-Adenosyl-homocysteine + H+ + N-methyl-terminal-PPK

Names: RXN-13227.c
EC numbers: 2.1.1.-
Source identifiers: MetaCyc RXN-13227, ModelSEED rxn23483
MetaNetX MNXR117955
